# tamsulosin
Type: chemical
Organism: Homo sapiens
Identifier: CHEBI:9398

Targets:
1. tamsulosin (chemical) down-regulates the activity of ADRA1A by chemical inhibition. PMID 7651358
2. tamsulosin (chemical) down-regulates the activity of ADRA1B by chemical inhibition. PMID 7651358
3. tamsulosin (chemical) down-regulates the activity of ADRA1D by chemical inhibition. PMID 7651358